lipoxin A4 + NAD(+) = 15-oxo-(5S,6R)-dihydroxy-(7E,9E,11Z,13E)-eicosatetraenoate + NADH + H(+)
Rhea reaction RHEA:41572

Participants:
- lipoxin A4 [lipoxin A4(1−)]: CHEBI:67026; formula C20H31O5, charge -1; SMILES CCCCC[C@H](O)/C=C/C=C\C=C\C=C\[C@@H](O)[C@@H](O)CCCC(=O)[O-]
- NAD(+) [NAD(1−)]: CHEBI:57540; formula C21H26N7O14P2, charge -1; SMILES NC(=O)c1ccc[n+]([C@@H]2O[C@H](COP(=O)([O-])OP(=O)([O-])OC[C@H]3O[C@@H](n4cnc5c(N)ncnc54)[C@H](O)[C@@H]3O)[C@@H](O)[C@H]2O)c1
- 15-oxo-(5S,6R)-dihydroxy-(7E,9E,11Z,13E)-eicosatetraenoate [15-oxolipoxin A4(1−)]: CHEBI:78311; formula C20H29O5, charge -1; SMILES CCCCCC(=O)/C=C/C=C\C=C\C=C\[C@@H](O)[C@@H](O)CCCC(=O)[O-]
- NADH [NADH(2−)]: CHEBI:57945; formula C21H27N7O14P2, charge -2; SMILES NC(=O)C1=CN([C@@H]2O[C@H](COP(=O)([O-])OP(=O)([O-])OC[C@H]3O[C@@H](n4cnc5c(N)ncnc54)[C@H](O)[C@@H]3O)[C@@H](O)[C@H]2O)C=CC1
- H(+) [hydron]: CHEBI:15378; formula H, charge 1; SMILES [H+]
Reaction SMILES (left to right): CCCCC[C@H](O)/C=C/C=C\C=C\C=C\[C@@H](O)[C@@H](O)CCCC(=O)[O-].NC(=O)C1=CC=C[N+]([C@@H]2O[C@H](COP(=O)([O-])OP(=O)([O-])OC[C@H]3O[C@@H](N4C=NC5=C4N=CN=C5N)[C@H](O)[C@@H]3O)[C@@H](O)[C@H]2O)=C1>>CCCCCC(=O)/C=C/C=C\C=C\C=C\[C@@H](O)[C@@H](O)CCCC(=O)[O-].NC(=O)C1=CN([C@@H]2O[C@H](COP(=O)([O-])OP(=O)([O-])OC[C@H]3O[C@@H](N4C=NC5=C4N=CN=C5N)[C@H](O)[C@@H]3O)[C@@H](O)[C@H]2O)C=CC1.[H+]
Status: approved, chemically balanced.
Cross-references: Reactome R-HSA-2161779.5

Enzymes curated in Swiss-Prot (6 proteins, 6 organisms):
- Homo sapiens (Human): HPGD, 15-hydroxyprostaglandin dehydrogenase [NAD(+)] (P15428; physiological direction left-to-right; experimental; PMID:10837478)
- Bos taurus (Bovine): HPGD, 15-hydroxyprostaglandin dehydrogenase [NAD(+)] (Q3T0C2; physiological direction left-to-right; by similarity)
- Cavia porcellus (Guinea pig): HPGD, 15-hydroxyprostaglandin dehydrogenase [NAD(+)] (P70684; physiological direction left-to-right; by similarity)
- Macaca fascicularis (Crab-eating macaque) (Cynomolgus monkey): HPGD, 15-hydroxyprostaglandin dehydrogenase [NAD(+)] (Q8MJY8; physiological direction left-to-right; by similarity)
- Mus musculus (Mouse): Hpgd, 15-hydroxyprostaglandin dehydrogenase [NAD(+)] (Q8VCC1; physiological direction left-to-right; by similarity)
- Rattus norvegicus (Rat): Hpgd, 15-hydroxyprostaglandin dehydrogenase [NAD(+)] (O08699; physiological direction left-to-right; by similarity)

Literature: PMID:10837478, PMID:17244615
